MNXR156793: L glycinylglutamine exchange

Reaction: L glycinylglutamine [side 1] = L glycinylglutamine [side 2]
Mass and charge balanced. Transport between compartments.
Compounds:
- L glycinylglutamine (MNXM1093067; biggM:glygln)

The same reaction in each source database:
- BiGG EX_glygln_e (L glycinylglutamine exchange): L glycinylglutamine [model boundary] = L glycinylglutamine [extracellular]
- BiGG GLYGLNtex (L Glycinylglutamine transport via diffusion extracellular to periplasm): L glycinylglutamine [periplasm] = L glycinylglutamine [extracellular]
